# C1y-C1z:*-O1a:C1x+C1x+C2y-C1x+C1x+C2y
KEGG reaction class RC01581 (atom-type changes at the reaction centre, the different atoms and the matched atoms)

[Substrate-product pairs]
Gibberellin A1 / Gibberellin A4
Gibberellin A3 / Gibberellin A7
Gibberellin A19 / Gibberellin A24
Gibberellin A20 / Gibberellin A9
Gibberellin A12 aldehyde / Gibberellin A53 aldehyde
Gibberellin A53 / Gibberellin A12
Gibberellin A44 diacid / Gibberellin A15 open lactone

[Reactions]
Gibberellin A12 aldehyde <=> Gibberellin A53 aldehyde (R06328)
Gibberellin A12 <=> Gibberellin A53 (R06329)
Gibberellin A15 open lactone <=> Gibberellin A44 diacid (R06330)
Gibberellin A24 <=> Gibberellin A19 (R06331)
Gibberellin A9 <=> Gibberellin A20 (R06332)
Gibberellin A7 <=> Gibberellin A3 (R06618)
Gibberellin A4 <=> Gibberellin A1 (R06619)

[Pathways]
Diterpenoid biosynthesis (rn00904)
Metabolic pathways (rn01100)
Biosynthesis of secondary metabolites (rn01110)

[Orthologs]
cytochrome P450 monooxygenase 3 (K12919)
gibberellin 13-oxidase [EC:1.14.-.-] (K20666)
gibberellin 13-oxidase [EC:1.14.-.-] (K24460)
